RUNX1T1 (Homo sapiens): relations recorded in Comparative Toxicogenomics Database
Gene-to-gene relations here were derived automatically, often by joining two papers through a shared chemical. They need not mean that one gene acts on the other.

RUNX1T1 has its expression controlled by NOG [PMID 27188386]; TGFB1 [PMID 30165855].
RUNX1T1 has its state changed by ABCB1 [PMID 25728017, 28903495]; ALAD [PMID 16341691, 19515364, 20510440, 28903495, 30025905, 30081045]; ALDH2 [PMID 28212632, 28903495]; BACH1 [PMID 28903495, 36096218]; GCLM [PMID 25728017, 28903495]; GSTT1 [PMID 25728017, 28903495]; HECTD4 [PMID 28212632, 28903495]; MT2A [PMID 22005883, 28903495]; MYL2 [PMID 28212632, 28903495]; SLC11A2 [PMID 25483413, 28903495]; SLC4A7 [PMID 17687451, 28903495]; STIM1 [PMID 24953315, 28903495]; TRPC1 [PMID 24953315, 28903495]; VDR [PMID 19515364, 20692022, 23433214, 28903495].
RUNX1T1 is affected by 17beta-estradiol [PMID 30165855]; 2,3,7,8-tetrachlorodibenzodioxine [PMID 21296121, 33387578]; 2-naphthylamine [PMID 18247414]; 4,4'-sulfonyldiphenol [PMID 31601247]; 8-Br-cAMP [PMID 22079614]; Aroclor 1254 [PMID 16934159]; CGP 52608 [PMID 28238834]; N-methyl-4-phenylpyridinium [PMID 24810058]; Nicotine [PMID 18247414]; Resveratrol [PMID 23557933]; S-(1,2-dichlorovinyl)-L-cysteine [PMID 35811015]; Selenium [PMID 19244175]; Vitamin E [PMID 19244175]; Zinc deficiency [PMID 18356318]; aflatoxin B1 [PMID 27153756]; belinostat [PMID 26272509, 27188386]; benzo[a]pyrene [PMID 18247414, 27901495]; bis(2-ethylhexyl) phthalate [PMID 31163220]; bisphenol A [PMID 20678512, 25181051, 31601247]; cadmium atom [PMID 35301059]; crotonaldehyde [PMID 20471460]; cyclosporin A [PMID 27989131]; dorsomorphin [PMID 27188386]; doxorubicin [PMID 29803840]; entinostat [PMID 26272509, 27188386].
RUNX1T1 is affected by fulvestrant [PMID 31601247]; lead(0) [PMID 28903495]; lipopolysaccharide [PMID 35811015]; melphalan [PMID 22363485]; mercury dibromide [PMID 26272509]; methylmercury chloride [PMID 23179753, 28001369]; nickel atom [PMID 24768652, 25583101]; panobinostat [PMID 26272509, 27188386]; phenylmercury acetate [PMID 26272509, 27188386]; tamoxifen [PMID 16202921]; tanespimycin [PMID 33609515]; trichostatin A [PMID 24935251, 26272509, 27188386]; tunicamycin [PMID 22378314]; valproic acid [PMID 17292431, 23179753, 23527032, 24383497, 25979313, 26272509 and 2 more]; vorinostat [PMID 26272509, 27188386].
RUNX1T1 is in a complex with RORA.